Mitotic checkpoint serine/threonine-protein kinase BUB1 beta (gene BUB1B, UniProt O60566, HMDBP01451, locus 15q15); also called MAD3/BUB1-related protein kinase, Mitotic checkpoint kinase MAD3L, Protein SSK1, hBUBR1

Organism: Homo sapiens
Type: enzyme
EC: 2.7.11.1
Location: Nucleus; Cytoplasm; Cytoplasm; cytoskeleton; Chromosome; centromere; centrosome; kinetochore
General function: Involved in protein kinase activity
Specific function: Essential component of the mitotic checkpoint. Required for normal mitosis progression. The mitotic checkpoint delays anaphase until all chromosomes are properly attached to the mitotic spindle. One of its checkpoint functions is to inhibit the activity of the anaphase-promoting complex/cyclosome (APC/C) by blocking the binding of CDC20 to APC/C, independently of its kinase activity. The other is to monitor kinetochore activities that depend on the kinetochore motor CENPE. Required for kinetochore localization of CENPE. Negatively regulates PLK1 activity in interphase cells and suppresses centrosome amplification. Also implicated in triggering apoptosis in polyploid cells that exit aberrantly from mitotic arrest. May play a role for tumor suppression
Domains: Pkinase (PF00069), Mad3_BUB1_I (PF08311)

Associated metabolites:
Adenosine triphosphate; ADP

Gene Ontology:
Function: protein kinase activity; binding; catalytic activity; transferase activity; transferase activity, transferring phosphorus-containing groups; kinase activity; nucleoside binding; purine nucleoside binding; adenyl nucleotide binding; adenyl ribonucleotide binding; atp binding
Process: phosphorylation; protein amino acid phosphorylation; metabolic process; cellular metabolic process; phosphorus metabolic process; phosphate metabolic process

References:
PMID 14702039, PMID 15489334, PMID 18669648, PMID 18691976, PMID 18187866, PMID 19413330, PMID 19007248, PMID 17344846, PMID 9521327, PMID 9660858, PMID 10366450, PMID 15020684, PMID 16760428, PMID 17981135, PMID 9618306, PMID 9763420, PMID 9889005, PMID 10593653, PMID 10477750, PMID 11702782, PMID 14706340, PMID 12925705, PMID 16227576, PMID 17785528, PMID 17376779, PMID 19015317, PMID 18374647, PMID 19411850, PMID 19625775, PMID 19407811, PMID 19503101, PMID 15475955, PMID 16411201